# ZNF496 (zinc finger protein 496)

Organism: Homo sapiens
Source: CollecTRI2
Regulator class: DNA-binding transcription factor
Content: signed links from curated resources and from text mining of abstracts (ExTRI2); counts in brackets are statements of an increase or a decrease

Activated targets (1):
- ESR1 (estrogen receptor 1): ExTRI2; PMID 30012466
